Organism: Homo sapiens
Assembly: Hetero-19-mer

Components:
- CASP2 (Caspase-2, UniProt P42575), 7 copies
- CRADD (Death domain-containing protein CRADD, UniProt P78560), 7 copies
- PIDD1 (p53-induced death domain-containing protein 1, UniProt Q9HB75), 5 copies

Disease: Mantle cell lymphoma [EFO:1001469]: a type of non-Hodgkin lymphoma (NHL). It develops when the body makes abnormal B-lymphocytes – the lymphoma cells. (B-lymphocytes are white blood cells that fight infection.) The lymphoma cells build up in lymph nodes.
EC: 3.4.22.55
Reactome: R-HSA-6800782
PDB structures: 2of5
Evidence: physical interaction evidence used in manual assertion (ECO:0000353); intact:EBI-995265
References: PMID 20158568, PMID 17289572

Complex: Caspase-2 PIDDosome
Complex Portal accession: CPX-3905
Also called: PIDD-RAIDD-caspase-2 trimolecular complex; Caspase2 PIDDosome; CASP2 PIDDosome; PIDD-RAIDD-caspase-2 complex

Cysteine-type endopeptidase complex that assembles in response to genotoxic stress, mitotic catastrophe, heat shock, ER stress or bacterial toxins and is considered to be the primary activating platform for Caspase-2 (CPX-969). Facilitates Caspase-2 autocatalytic cleavage. Once activated, Caspase-2 is released and induces BID (P55957) cleavage, BAX (Q07812) translocation to mitochondria, subsequent cytochrome c (P99999) release and consequent activation of the apoptotic process. Altered Caspase-2 and CRADD expressions were observed in mantle cell lymphoma tumor samples.

Properties: When activated, PIDD binds and induces oligomerization of the adaptor protein CRADD. The binding is mediated through the death domain (DD) motif of both proteins. CRADD, in turn, binds to Caspase-2 via a heterotypic CARD:CARD interaction. This results in induced proximity of Caspase-2 molecules facilitating dimerization. CRADD-PIDD1 subcomplex diameter ~ 90 A. MW ~ 670 kD.

Gene Ontology: nucleolus (GO:0005730); endopeptidase complex (GO:1905369); cysteine-type endopeptidase activator activity involved in apoptotic process (GO:0008656); positive regulation of apoptotic process (GO:0043065); cysteine-type endopeptidase activity (GO:0004197); cellular response to DNA damage stimulus (GO:0006974)